MNXR132278: subtilisin

Reaction: Benzyloxycarbonyl-Phe-Leu-p-nitroanilide (MNXM164586) + H2O (WATER) = Benzyloxycarbonyl-Phe-Leu (MNXM167231) + 4-nitroaniline (MNXM2087)
Not balanced or not checked.
EC numbers: 3.4.21.62 (subtilisin)

The same reaction in each source database:
- SABIO-RK 13727: H2O + Benzyloxycarbonyl-Phe-Leu-p-nitroanilide = 4-Nitroaniline + Benzyloxycarbonyl-Phe-Leu
